MNXR118664: long-chain-3-hydroxyacyl-CoA dehydrogenase

Reaction: NADH (MNXM10) + 3-oxo-(5Z-tetradecenoyl)-CoA (MNXM147795) + H(+) (MNXM1) = (3S)-hydroxy-(5Z-tetradecenoyl)-CoA (MNXM1101919) + NAD(+) (MNXM8)
Mass and charge balanced.
Compounds:
- NADH (MNXM10; chebi:57945), C21H27N7O14P2, charge -2, SMILES NC(=O)C1=CN([C@@H]2O[C@H](COP(=O)([O-])OP(=O)([O-])OC[C@H]3O[C@@H](N4C=NC5=C4N=CN=C5N)[C@H](O)[C@@H]3O)[C@@H](O)[C@H]2O)C=CC1
- 3-oxo-(5Z-tetradecenoyl)-CoA (MNXM147795; chebi:87707), C35H54N7O18P3S, charge -4, SMILES CCCCCCCC/C=C\CC(=O)CC(=O)SCCNC(=O)CCNC(=O)[C@H](O)C(C)(C)COP(=O)([O-])OP(=O)([O-])OC[C@H]1O[C@@H](N2C=NC3=C2N=CN=C3N)[C@H](O)[C@@H]1OP(=O)([O-])[O-]
- H(+) (MNXM1; mnx:PROTON), H, charge 1, SMILES [H+]
- (3S)-hydroxy-(5Z-tetradecenoyl)-CoA (MNXM1101919; chebi:87705), C35H56N7O18P3S, charge -4, SMILES CCCCCCCC/C=C\C[C@H](O)CC(=O)SCCNC(=O)CCNC(=O)[C@H](O)C(C)(C)COP(=O)([O-])OP(=O)([O-])OC[C@H]1O[C@@H](N2C=NC3=C2N=CN=C3N)[C@H](O)[C@@H]1OP(=O)([O-])[O-]
- NAD(+) (MNXM8; chebi:57540), C21H26N7O14P2, charge -1, SMILES NC(=O)C1=CC=C[N+]([C@@H]2O[C@H](COP(=O)([O-])OP(=O)([O-])OC[C@H]3O[C@@H](N4C=NC5=C4N=CN=C5N)[C@H](O)[C@@H]3O)[C@@H](O)[C@H]2O)=C1
EC numbers: 1.1.1.211 (long-chain-3-hydroxyacyl-CoA dehydrogenase); 1.1.1.35 (3-hydroxyacyl-CoA dehydrogenase)

The same reaction in each source database:
- MetaCyc RXN-14393: (S)-3-hydroxy-(5Z)-tetradecenoyl-CoA + NAD+ => 3-oxo-(5Z)-tetradecenoyl-CoA + NADH + H+
- Rhea 47456: (3S)-hydroxy-(5Z-tetradecenoyl)-CoA + NAD(+) = 3-oxo-(5Z-tetradecenoyl)-CoA + NADH + H(+)
- ModelSEED rxn46723: NAD + 3-hydroxy-5-cis-tetradecenoyl-CoA = NADH + H+ + 3-keto-5-cis-tetradecenoyl-CoA
